Target: ST8SIA4
Organism: Homo sapiens
Identifier: Q92187
Protein name: CMP-N-acetylneuraminate-poly-alpha-2,8-sialyltransferase

Regulation collected from pathway and interaction resources:
- ST8SIA4 (CMP-N-acetylneuraminate-poly-alpha-2,8-sialyltransferase) acts on ST8SIA4 [HPRD, HPRD-phos; PMID 10660622, 11279095, 11744634]
- AR (Androgen receptor) regulates transcription of ST8SIA4 [HTRIdb; PMID 20610535]
- FOXP3 (Forkhead box protein P3) regulates transcription of ST8SIA4 [HTRIdb; PMID 20554955]
- hsa-miR-146a-3p targets the mRNA of ST8SIA4 [miRTarBase; PMID 32469461]
- Glycosylation at Asn74 by ST8SIA4 [HPRD; PMID 10660622, 11279095, 11744634]
- Glycosylation at Asn119 by ST8SIA4 [HPRD; PMID 10660622, 11279095]

Intercellular roles and location: extracellular, intracellular, secreted, transmembrane